Selenocysteinyl-tRNA(Sec) biosynthesis in Lactobacillus helveticus (strain DPC 4571)

Class: Aminoacyl-tRNA biosynthesis

Sub-pathway: L-seryl-tRNA(Sec) from L-serine and tRNA(Sec)
Step 1 of 1: Serine--tRNA ligase, gene serS (lhv_1734), UniProt A8YWU9, EC 6.1.1.11
  tRNA(Ser) + L-serine + ATP = L-seryl-tRNA(Ser) + AMP + diphosphate + H(+) [RHEA:12292]
  tRNA(Sec) + L-serine + ATP = L-seryl-tRNA(Sec) + AMP + diphosphate + H(+) [RHEA:42580]
  Location: Cytoplasm
  Evidence for the pathway: by sequence model
